IFNA4: pathway-derived functional interactions
Reactome functional interaction network. Organism: Homo sapiens.

- IFNA4 acts on [activation, catalysis, inhibition, same complex, shared input] IFNAR2, JAK1, STAT2.
- IFNA4 acts on [catalysis, inhibition, same complex, shared input] IFNAR1, TYK2.
- IFNA4 acts on and is acted on by [catalysis, shared input] IFNA1, IFNA10, IFNA14, IFNA16, IFNA17, IFNA2, IFNA21, IFNA5, IFNA6, IFNA7, IFNA8, IFNB1.
- IFNA4 acts on and is inhibited (-) by [catalysis, inhibition, same complex, shared input] STAT1.
- IFNA4 is acted on by [catalysis] PTPN1.
- IFNA4 is functionally linked, without direction, to [catalysis, inhibition] PTPN11, PTPN6.
- IFNA4 is functionally linked, without direction, to [same complex, same reaction, shared input] SOCS1, SOCS3.
- IFNA4 is functionally linked, without direction, to [same reaction] FOS, JUN, NFATC1, NFATC2, NFATC3.
- IFNA4 is inhibited by (-) [inhibition] RPS27A, UBA52, UBB, UBC.